Key figure showing a schematic of cofilin-mediated apoptosis (Li et al., )
Cofilin: A Promising Protein Implicated in Cancer Metastasis and Apoptosis. Jing Xu, et al. Front Cell Dev Biol. 2021;9:599065. PMC7890941, F3

Key figure showing a schematic of cofilin-mediated apoptosis (Li et al., ). UA, AITC, etoposide and arnidiol induce apoptosis through the cofilin pathway. Activated cofilin translocates to the outer mitochondrial membrane and interacts with Drp1, induces mitochondrial fission and promotes cytochrome C release, finally leading to apoptosis.
